Pathway figure: Schematic model illustrating the possible pathway targeting NCI-H929 cell by HM910
Paper: Effect of HM910, a novel camptothecin derivative, on the inhibition of multiple myeloma cell growth in vitro and in vivo. Juan Li, et al. Am J Cancer Res. 2015;5(3):1000-1016. PMC4449431, F8
Automatic matches of the figure's words to Homo sapiens gene names (unchecked): CCND1, CDK6, CDK4, BAD

Caption: A schematic model illustrating the possible pathway targeting NCI-H929 cell by HM910. HM910 induced apoptosis via the activation of mitochondrial-dependent apoptotic pathway. More importantly, HM910 induced cell cycle arrest in G1 phase via downregulating the expressions of CDK4 and 6, resulting in down-regulation of cyclin D1.
